Reaction: D-Glucose + (R)-Prunasin <-> H2O + (R)-Amygdalin (SABIO-RK)

Arabidopsis thaliana: beta-glucosidase (EC 3.2.1.21), BGLU46 (O80690). Source: Arabidopsis thaliana beta-Glucosidases BGLU45 and BGLU46 hydrolyse monolignol glucosides (PMID 16814332).
  H2O + (R)-Amygdalin => (R)-Prunasin + D-Glucose; tissue shoot
Oryza sativa: beta-glucosidase (EC 3.2.1.21), BGLU7 (Q75I93). Source: Beta-glucosidase, exo-beta-glucanase and pyridoxine transglucosylase activities of rice BGlu1 (PMID 14692878).
  H2O + (R)-Amygdalin => (R)-Prunasin + D-Glucose; rate law Michaelis-Menten; recombinant; pH 5, 30 °C; kcat/Km((R)-Amygdalin) 50 ± 4 M^-1 s^-1, Km((R)-Amygdalin) 0.0082 ± 0.00044 M, kcat 0.44 ± 0.05 s^-1